Sodium Chloride (part 9 of 12)
Homo sapiens, Comparative Toxicogenomics Database, MeSH D012965

- [Sodium Chloride co-treated with pyrogallol 1,3-dimethyl ether] results in increased expression of and affects the localization of RAB1A protein (PMID 38598786)
- [Sodium Chloride co-treated with Furaldehyde] results in decreased expression of and affects the localization of RAB1B protein (PMID 38598786)
- [Sodium Chloride co-treated with pyrogallol 1,3-dimethyl ether] results in increased expression of and affects the localization of RAB1B protein (PMID 38598786)
- [Sodium Chloride co-treated with Furaldehyde] results in decreased expression of and affects the localization of RAB21 protein (PMID 38598786)
- [Sodium Chloride co-treated with pyrogallol 1,3-dimethyl ether] results in increased expression of and affects the localization of RAB21 protein (PMID 38598786)
- [Sodium Chloride co-treated with Furaldehyde] results in decreased expression of and affects the localization of RAB25 protein (PMID 38598786)
- [Sodium Chloride co-treated with pyrogallol 1,3-dimethyl ether] results in increased expression of and affects the localization of RAB25 protein (PMID 38598786)
- [Sodium Chloride co-treated with Furaldehyde] results in decreased expression of and affects the localization of RAB2A protein (PMID 38598786)
- [Sodium Chloride co-treated with Furaldehyde] results in increased expression of RAB2A protein (PMID 38598786)
- [Sodium Chloride co-treated with pyrogallol 1,3-dimethyl ether] results in increased expression of and affects the localization of RAB2A protein (PMID 38598786)
- [Sodium Chloride co-treated with Furaldehyde] results in decreased expression of RAB3GAP2 protein (PMID 38598786)
- [Sodium Chloride co-treated with Furaldehyde] results in increased expression of and affects the localization of RAB3GAP2 protein (PMID 38598786)
- [Sodium Chloride co-treated with pyrogallol 1,3-dimethyl ether] results in decreased expression of and affects the localization of RAB3GAP2 protein (PMID 38598786)
- [Sodium Chloride co-treated with pyrogallol 1,3-dimethyl ether] results in increased expression of RAB3GAP2 protein (PMID 38598786)
- [Sodium Chloride co-treated with Furaldehyde] results in decreased expression of and affects the localization of RAB5C protein (PMID 38598786)
- [Sodium Chloride co-treated with pyrogallol 1,3-dimethyl ether] results in increased expression of and affects the localization of RAB5C protein (PMID 38598786)
- [Sodium Chloride co-treated with Furaldehyde] results in decreased expression of and affects the localization of RAB6A protein (PMID 38598786)
- [Sodium Chloride co-treated with Furaldehyde] results in increased expression of RAB6A protein (PMID 38598786)
- [Sodium Chloride co-treated with pyrogallol 1,3-dimethyl ether] results in decreased expression of RAB6A protein (PMID 38598786)
- [Sodium Chloride co-treated with pyrogallol 1,3-dimethyl ether] results in increased expression of and affects the localization of RAB6A protein (PMID 38598786)
- [Sodium Chloride co-treated with Furaldehyde] results in decreased expression of and affects the localization of RAB7A protein (PMID 38598786)
- [Sodium Chloride co-treated with pyrogallol 1,3-dimethyl ether] results in increased expression of and affects the localization of RAB7A protein (PMID 38598786)
- [Sodium Chloride co-treated with pyrogallol 1,3-dimethyl ether] results in decreased expression of and affects the localization of RABGAP1 protein (PMID 38598786)
- [Sodium Chloride co-treated with Furaldehyde] results in decreased expression of and affects the localization of RACK1 protein (PMID 38598786)
- [Sodium Chloride co-treated with pyrogallol 1,3-dimethyl ether] results in increased expression of and affects the localization of RACK1 protein (PMID 38598786)
- [Sodium Chloride co-treated with Furaldehyde] results in decreased expression of and affects the localization of RAD23B protein (PMID 38598786)
- [Sodium Chloride co-treated with Furaldehyde] results in increased expression of RAD23B protein (PMID 38598786)
- [Sodium Chloride co-treated with pyrogallol 1,3-dimethyl ether] results in decreased expression of RAD23B protein (PMID 38598786)
- [Sodium Chloride co-treated with pyrogallol 1,3-dimethyl ether] results in increased expression of and affects the localization of RAD23B protein (PMID 38598786)
- [Sodium Chloride co-treated with Furaldehyde] results in increased expression of and affects the localization of RAN protein (PMID 38598786)
- [Sodium Chloride co-treated with Furaldehyde] results in decreased expression of and affects the localization of RANBP1 protein (PMID 38598786)
- [Sodium Chloride co-treated with Furaldehyde] results in decreased expression of RANBP2 protein (PMID 38598786)
- [Sodium Chloride co-treated with Furaldehyde] results in increased expression of and affects the localization of RANBP2 protein (PMID 38598786)
- [Sodium Chloride co-treated with pyrogallol 1,3-dimethyl ether] results in decreased expression of and affects the localization of RANBP2 protein (PMID 38598786)
- [Sodium Chloride co-treated with pyrogallol 1,3-dimethyl ether] results in increased expression of RANBP2 protein (PMID 38598786)
- [Sodium Chloride co-treated with Furaldehyde] results in decreased expression of RANGAP1 protein (PMID 38598786)
- [Sodium Chloride co-treated with Furaldehyde] results in increased expression of and affects the localization of RANGAP1 protein (PMID 38598786)
- [Sodium Chloride co-treated with pyrogallol 1,3-dimethyl ether] results in decreased expression of and affects the localization of RANGAP1 protein (PMID 38598786)
- [Sodium Chloride co-treated with Furaldehyde] results in decreased expression of and affects the localization of RAP1A protein (PMID 38598786)
- [Sodium Chloride co-treated with Furaldehyde] results in decreased expression of RAP1GDS1 protein (PMID 38598786)
- [Sodium Chloride co-treated with Furaldehyde] results in increased expression of and affects the localization of RAP1GDS1 protein (PMID 38598786)
- [Sodium Chloride co-treated with pyrogallol 1,3-dimethyl ether] results in decreased expression of and affects the localization of RAP1GDS1 protein (PMID 38598786)
- [Sodium Chloride co-treated with Furaldehyde] results in decreased expression of and affects the localization of RAP2B protein (PMID 38598786)
- [Sodium Chloride co-treated with pyrogallol 1,3-dimethyl ether] results in increased expression of and affects the localization of RAP2B protein (PMID 38598786)
- [Sodium Chloride co-treated with Furaldehyde] results in decreased expression of RARS1 protein (PMID 38598786)
- [Sodium Chloride co-treated with Furaldehyde] results in increased expression of and affects the localization of RARS1 protein (PMID 38598786)
- [Sodium Chloride co-treated with pyrogallol 1,3-dimethyl ether] results in decreased expression of and affects the localization of RARS1 protein (PMID 38598786)
- [Sodium Chloride co-treated with Furaldehyde] results in decreased expression of RASA1 protein (PMID 38598786)
- [Sodium Chloride co-treated with pyrogallol 1,3-dimethyl ether] results in decreased expression of and affects the localization of RASA1 protein (PMID 38598786)
- [Sodium Chloride co-treated with pyrogallol 1,3-dimethyl ether] results in increased expression of RASA1 protein (PMID 38598786)
- [Sodium Chloride co-treated with Furaldehyde] results in decreased expression of and affects the localization of RBM14 protein (PMID 38598786)
- [Sodium Chloride co-treated with Furaldehyde] results in decreased expression of and affects the localization of RBMX protein (PMID 38598786)
- [Sodium Chloride co-treated with Furaldehyde] results in increased expression of RBMX protein (PMID 38598786)
- [Sodium Chloride co-treated with pyrogallol 1,3-dimethyl ether] results in decreased expression of RBMX protein (PMID 38598786)
- [Sodium Chloride co-treated with pyrogallol 1,3-dimethyl ether] results in increased expression of and affects the localization of RBMX protein (PMID 38598786)
- [Sodium Chloride co-treated with Furaldehyde] results in increased expression of and affects the localization of RCC2 protein (PMID 38598786)
- [Sodium Chloride co-treated with pyrogallol 1,3-dimethyl ether] results in decreased expression of and affects the localization of RCC2 protein (PMID 38598786)
- [Sodium Chloride co-treated with pyrogallol 1,3-dimethyl ether] results in decreased expression of RCN1 protein (PMID 38598786)
- [Sodium Chloride co-treated with Furaldehyde] results in increased expression of RDX protein (PMID 38598786)
- [Sodium Chloride co-treated with pyrogallol 1,3-dimethyl ether] results in decreased expression of RDX protein (PMID 38598786)
- [Sodium Chloride co-treated with pyrogallol 1,3-dimethyl ether] results in increased expression of and affects the localization of RDX protein (PMID 38598786)
- [Sodium Chloride co-treated with Furaldehyde] results in increased expression of REEP5 protein (PMID 38598786)
- [Sodium Chloride co-treated with Furaldehyde] results in decreased expression of and affects the localization of RELA protein (PMID 38598786)
- [Sodium Chloride co-treated with pyrogallol 1,3-dimethyl ether] results in increased expression of and affects the localization of RELA protein (PMID 38598786)
- [Sodium Chloride co-treated with Furaldehyde] results in decreased expression of RNH1 protein (PMID 38598786)
- [Sodium Chloride co-treated with Furaldehyde] results in increased expression of and affects the localization of RNH1 protein (PMID 38598786)
- [Sodium Chloride co-treated with pyrogallol 1,3-dimethyl ether] results in decreased expression of and affects the localization of RNH1 protein (PMID 38598786)
- [Sodium Chloride co-treated with Furaldehyde] results in decreased expression of RNPEP protein (PMID 38598786)
- [Sodium Chloride co-treated with Furaldehyde] results in increased expression of and affects the localization of RNPEP protein (PMID 38598786)
- [Sodium Chloride co-treated with pyrogallol 1,3-dimethyl ether] results in decreased expression of and affects the localization of RNPEP protein (PMID 38598786)
- [Sodium Chloride co-treated with pyrogallol 1,3-dimethyl ether] results in increased expression of and affects the localization of RPL10 protein (PMID 38598786)
- [Sodium Chloride co-treated with pyrogallol 1,3-dimethyl ether] results in increased expression of and affects the localization of RPL10A protein (PMID 38598786)
- [Sodium Chloride co-treated with Furaldehyde] results in increased expression of and affects the localization of RPL11 protein (PMID 38598786)
- [Sodium Chloride co-treated with pyrogallol 1,3-dimethyl ether] results in increased expression of and affects the localization of RPL13 protein (PMID 38598786)
- [Sodium Chloride co-treated with Furaldehyde] results in decreased expression of and affects the localization of RPL14 protein (PMID 38598786)
- [Sodium Chloride co-treated with pyrogallol 1,3-dimethyl ether] results in increased expression of and affects the localization of RPL14 protein (PMID 38598786)
- [Sodium Chloride co-treated with pyrogallol 1,3-dimethyl ether] results in increased expression of and affects the localization of RPL15 protein (PMID 38598786)
- [Sodium Chloride co-treated with pyrogallol 1,3-dimethyl ether] results in increased expression of and affects the localization of RPL17-C18ORF32 protein (PMID 38598786)
- [Sodium Chloride co-treated with pyrogallol 1,3-dimethyl ether] results in increased expression of and affects the localization of RPL18 protein (PMID 38598786)
- [Sodium Chloride co-treated with Furaldehyde] results in decreased expression of RPL18A protein (PMID 38598786)
- [Sodium Chloride co-treated with pyrogallol 1,3-dimethyl ether] results in increased expression of and affects the localization of RPL18A protein (PMID 38598786)
- [Sodium Chloride co-treated with pyrogallol 1,3-dimethyl ether] results in increased expression of RPL18A protein (PMID 38598786)
- [Sodium Chloride co-treated with Furaldehyde] results in increased expression of RPL19 protein (PMID 38598786)
- [Sodium Chloride co-treated with pyrogallol 1,3-dimethyl ether] results in decreased expression of RPL19 protein (PMID 38598786)
- [Sodium Chloride co-treated with pyrogallol 1,3-dimethyl ether] results in increased expression of and affects the localization of RPL19 protein (PMID 38598786)
- [Sodium Chloride co-treated with Furaldehyde] results in decreased expression of and affects the localization of RPL21 protein (PMID 38598786)
- [Sodium Chloride co-treated with pyrogallol 1,3-dimethyl ether] results in increased expression of and affects the localization of RPL21 protein (PMID 38598786)
- [Sodium Chloride co-treated with Furaldehyde] results in decreased expression of and affects the localization of RPL23 protein (PMID 38598786)
- [Sodium Chloride co-treated with pyrogallol 1,3-dimethyl ether] results in increased expression of and affects the localization of RPL23 protein (PMID 38598786)
- [Sodium Chloride co-treated with pyrogallol 1,3-dimethyl ether] results in increased expression of RPL23 protein (PMID 38598786)
- [Sodium Chloride co-treated with Furaldehyde] results in increased expression of RPL23A protein (PMID 38598786)
- [Sodium Chloride co-treated with pyrogallol 1,3-dimethyl ether] results in decreased expression of RPL23A protein (PMID 38598786)
- [Sodium Chloride co-treated with pyrogallol 1,3-dimethyl ether] results in increased expression of and affects the localization of RPL23A protein (PMID 38598786)
- [Sodium Chloride co-treated with Furaldehyde] results in decreased expression of and affects the localization of RPL24 protein (PMID 38598786)
- [Sodium Chloride co-treated with pyrogallol 1,3-dimethyl ether] results in increased expression of and affects the localization of RPL24 protein (PMID 38598786)
- [Sodium Chloride co-treated with Furaldehyde] results in increased expression of RPL26 protein (PMID 38598786)
- [Sodium Chloride co-treated with pyrogallol 1,3-dimethyl ether] results in decreased expression of RPL26 protein (PMID 38598786)
- [Sodium Chloride co-treated with pyrogallol 1,3-dimethyl ether] results in increased expression of and affects the localization of RPL26 protein (PMID 38598786)
- [Sodium Chloride co-treated with Furaldehyde] results in decreased expression of and affects the localization of RPL27 protein (PMID 38598786)
- [Sodium Chloride co-treated with pyrogallol 1,3-dimethyl ether] results in increased expression of and affects the localization of RPL27 protein (PMID 38598786)
- [Sodium Chloride co-treated with pyrogallol 1,3-dimethyl ether] results in increased expression of and affects the localization of RPL27A protein (PMID 38598786)
- [Sodium Chloride co-treated with Furaldehyde] results in decreased expression of and affects the localization of RPL28 protein (PMID 38598786)
- [Sodium Chloride co-treated with pyrogallol 1,3-dimethyl ether] results in increased expression of and affects the localization of RPL28 protein (PMID 38598786)
- [Sodium Chloride co-treated with Furaldehyde] results in decreased expression of and affects the localization of RPL3 protein (PMID 38598786)
- [Sodium Chloride co-treated with pyrogallol 1,3-dimethyl ether] results in increased expression of and affects the localization of RPL3 protein (PMID 38598786)
- [Sodium Chloride co-treated with Furaldehyde] results in decreased expression of and affects the localization of RPL30 protein (PMID 38598786)
- [Sodium Chloride co-treated with pyrogallol 1,3-dimethyl ether] results in increased expression of and affects the localization of RPL30 protein (PMID 38598786)
- [Sodium Chloride co-treated with pyrogallol 1,3-dimethyl ether] results in increased expression of and affects the localization of RPL31 protein (PMID 38598786)
- [Sodium Chloride co-treated with Furaldehyde] results in decreased expression of and affects the localization of RPL32 protein (PMID 38598786)
- [Sodium Chloride co-treated with pyrogallol 1,3-dimethyl ether] results in increased expression of and affects the localization of RPL32 protein (PMID 38598786)
- [Sodium Chloride co-treated with pyrogallol 1,3-dimethyl ether] results in increased expression of and affects the localization of RPL34 protein (PMID 38598786)
- [Sodium Chloride co-treated with Furaldehyde] results in increased expression of RPL35 protein (PMID 38598786)
- [Sodium Chloride co-treated with pyrogallol 1,3-dimethyl ether] results in decreased expression of RPL35 protein (PMID 38598786)
- [Sodium Chloride co-treated with pyrogallol 1,3-dimethyl ether] results in increased expression of and affects the localization of RPL35 protein (PMID 38598786)
- [Sodium Chloride co-treated with Furaldehyde] results in increased expression of RPL36 protein (PMID 38598786)
- [Sodium Chloride co-treated with pyrogallol 1,3-dimethyl ether] results in decreased expression of RPL36 protein (PMID 38598786)
- [Sodium Chloride co-treated with pyrogallol 1,3-dimethyl ether] results in increased expression of and affects the localization of RPL36 protein (PMID 38598786)
- [Sodium Chloride co-treated with pyrogallol 1,3-dimethyl ether] results in decreased expression of RPL36AL protein (PMID 38598786)
- [Sodium Chloride co-treated with pyrogallol 1,3-dimethyl ether] results in increased expression of and affects the localization of RPL36AL protein (PMID 38598786)
- [Sodium Chloride co-treated with Furaldehyde] results in decreased expression of and affects the localization of RPL4 protein (PMID 38598786)
- [Sodium Chloride co-treated with pyrogallol 1,3-dimethyl ether] results in increased expression of and affects the localization of RPL4 protein (PMID 38598786)
- [Sodium Chloride co-treated with Furaldehyde] results in decreased expression of and affects the localization of RPL5 protein (PMID 38598786)
- [Sodium Chloride co-treated with pyrogallol 1,3-dimethyl ether] results in increased expression of and affects the localization of RPL5 protein (PMID 38598786)
- [Sodium Chloride co-treated with Furaldehyde] results in decreased expression of and affects the localization of RPL6 protein (PMID 38598786)
- [Sodium Chloride co-treated with pyrogallol 1,3-dimethyl ether] results in increased expression of and affects the localization of RPL6 protein (PMID 38598786)
- [Sodium Chloride co-treated with pyrogallol 1,3-dimethyl ether] results in increased expression of and affects the localization of RPL7 protein (PMID 38598786)
- [Sodium Chloride co-treated with pyrogallol 1,3-dimethyl ether] results in increased expression of and affects the localization of RPL7A protein (PMID 38598786)
- [Sodium Chloride co-treated with Furaldehyde] results in decreased expression of and affects the localization of RPL8 protein (PMID 38598786)
- [Sodium Chloride co-treated with pyrogallol 1,3-dimethyl ether] results in increased expression of and affects the localization of RPL8 protein (PMID 38598786)
- [Sodium Chloride co-treated with Furaldehyde] results in decreased expression of and affects the localization of RPL9 protein (PMID 38598786)
- [Sodium Chloride co-treated with pyrogallol 1,3-dimethyl ether] results in increased expression of and affects the localization of RPL9 protein (PMID 38598786)
- [Sodium Chloride co-treated with Furaldehyde] results in increased expression of and affects the localization of RPLP0 protein (PMID 38598786)
- [Sodium Chloride co-treated with Furaldehyde] results in increased expression of RPLP1 protein (PMID 38598786)
- [Sodium Chloride co-treated with pyrogallol 1,3-dimethyl ether] results in decreased expression of RPLP1 protein (PMID 38598786)
- [Sodium Chloride co-treated with pyrogallol 1,3-dimethyl ether] results in decreased expression of RPLP2 protein (PMID 38598786)
- [Sodium Chloride co-treated with Furaldehyde] results in increased expression of and affects the localization of RPN1 protein (PMID 38598786)
- [Sodium Chloride co-treated with pyrogallol 1,3-dimethyl ether] results in increased expression of and affects the localization of RPN1 protein (PMID 38598786)
- [Sodium Chloride co-treated with Furaldehyde] results in decreased expression of and affects the localization of RPS10-NUDT3 protein (PMID 38598786)
- [Sodium Chloride co-treated with Furaldehyde] results in increased expression of RPS10-NUDT3 protein (PMID 38598786)
- [Sodium Chloride co-treated with pyrogallol 1,3-dimethyl ether] results in decreased expression of RPS10-NUDT3 protein (PMID 38598786)
- [Sodium Chloride co-treated with pyrogallol 1,3-dimethyl ether] results in increased expression of and affects the localization of RPS10-NUDT3 protein (PMID 38598786)
- [Sodium Chloride co-treated with Furaldehyde] results in decreased expression of and affects the localization of RPS11 protein (PMID 38598786)
- [Sodium Chloride co-treated with pyrogallol 1,3-dimethyl ether] results in increased expression of and affects the localization of RPS11 protein (PMID 38598786)
- [Sodium Chloride co-treated with Furaldehyde] results in decreased expression of and affects the localization of RPS12 protein (PMID 38598786)
- [Sodium Chloride co-treated with pyrogallol 1,3-dimethyl ether] results in increased expression of and affects the localization of RPS12 protein (PMID 38598786)
- [Sodium Chloride co-treated with pyrogallol 1,3-dimethyl ether] results in decreased expression of RPS13 protein (PMID 38598786)
- [Sodium Chloride co-treated with pyrogallol 1,3-dimethyl ether] results in increased expression of and affects the localization of RPS13 protein (PMID 38598786)
- [Sodium Chloride co-treated with Furaldehyde] results in decreased expression of and affects the localization of RPS14 protein (PMID 38598786)
- [Sodium Chloride co-treated with pyrogallol 1,3-dimethyl ether] results in increased expression of and affects the localization of RPS14 protein (PMID 38598786)
- [Sodium Chloride co-treated with Furaldehyde] results in decreased expression of and affects the localization of RPS16 protein (PMID 38598786)
- [Sodium Chloride co-treated with pyrogallol 1,3-dimethyl ether] results in increased expression of and affects the localization of RPS16 protein (PMID 38598786)
- [Sodium Chloride co-treated with Furaldehyde] results in increased expression of RPS18 protein (PMID 38598786)
- [Sodium Chloride co-treated with pyrogallol 1,3-dimethyl ether] results in increased expression of and affects the localization of RPS18 protein (PMID 38598786)
- [Sodium Chloride co-treated with Furaldehyde] results in decreased expression of and affects the localization of RPS19 protein (PMID 38598786)
- [Sodium Chloride co-treated with Furaldehyde] results in increased expression of RPS19 protein (PMID 38598786)
- [Sodium Chloride co-treated with pyrogallol 1,3-dimethyl ether] results in decreased expression of RPS19 protein (PMID 38598786)
- [Sodium Chloride co-treated with pyrogallol 1,3-dimethyl ether] results in increased expression of and affects the localization of RPS19 protein (PMID 38598786)
- [Sodium Chloride co-treated with pyrogallol 1,3-dimethyl ether] results in increased expression of and affects the localization of RPS2 protein (PMID 38598786)
- [Sodium Chloride co-treated with Furaldehyde] results in decreased expression of and affects the localization of RPS20 protein (PMID 38598786)
- [Sodium Chloride co-treated with pyrogallol 1,3-dimethyl ether] results in increased expression of and affects the localization of RPS20 protein (PMID 38598786)
- [Sodium Chloride co-treated with Furaldehyde] results in decreased expression of and affects the localization of RPS21 protein (PMID 38598786)
- [Sodium Chloride co-treated with Furaldehyde] results in increased expression of RPS21 protein (PMID 38598786)
- [Sodium Chloride co-treated with pyrogallol 1,3-dimethyl ether] results in decreased expression of RPS21 protein (PMID 38598786)
- [Sodium Chloride co-treated with pyrogallol 1,3-dimethyl ether] results in increased expression of and affects the localization of RPS21 protein (PMID 38598786)
- [Sodium Chloride co-treated with Furaldehyde] results in decreased expression of and affects the localization of RPS23 protein (PMID 38598786)
- [Sodium Chloride co-treated with Furaldehyde] results in decreased expression of and affects the localization of RPS24 protein (PMID 38598786)
- [Sodium Chloride co-treated with pyrogallol 1,3-dimethyl ether] results in increased expression of and affects the localization of RPS24 protein (PMID 38598786)
- [Sodium Chloride co-treated with Furaldehyde] results in decreased expression of and affects the localization of RPS25 protein (PMID 38598786)
- [Sodium Chloride co-treated with pyrogallol 1,3-dimethyl ether] results in increased expression of and affects the localization of RPS25 protein (PMID 38598786)
- [Sodium Chloride co-treated with pyrogallol 1,3-dimethyl ether] results in increased expression of and affects the localization of RPS26 protein (PMID 38598786)
- [Sodium Chloride co-treated with Furaldehyde] results in decreased expression of and affects the localization of RPS27 protein (PMID 38598786)
- [Sodium Chloride co-treated with Furaldehyde] results in decreased expression of and affects the localization of RPS28 protein (PMID 38598786)
- [Sodium Chloride co-treated with Furaldehyde] results in increased expression of RPS28 protein (PMID 38598786)
- [Sodium Chloride co-treated with pyrogallol 1,3-dimethyl ether] results in decreased expression of RPS28 protein (PMID 38598786)
- [Sodium Chloride co-treated with pyrogallol 1,3-dimethyl ether] results in increased expression of and affects the localization of RPS28 protein (PMID 38598786)
- [Sodium Chloride co-treated with Furaldehyde] results in decreased expression of and affects the localization of RPS3 protein (PMID 38598786)
- [Sodium Chloride co-treated with pyrogallol 1,3-dimethyl ether] results in increased expression of and affects the localization of RPS3 protein (PMID 38598786)
- [Sodium Chloride co-treated with pyrogallol 1,3-dimethyl ether] results in increased expression of and affects the localization of RPS3A protein (PMID 38598786)
- [Sodium Chloride co-treated with Furaldehyde] results in decreased expression of and affects the localization of RPS4X protein (PMID 38598786)
- [Sodium Chloride co-treated with pyrogallol 1,3-dimethyl ether] results in increased expression of and affects the localization of RPS4X protein (PMID 38598786)
- [Sodium Chloride co-treated with pyrogallol 1,3-dimethyl ether] results in increased expression of and affects the localization of RPS5 protein (PMID 38598786)
- [Sodium Chloride co-treated with Furaldehyde] results in decreased expression of and affects the localization of RPS6 protein (PMID 38598786)
- [Sodium Chloride co-treated with pyrogallol 1,3-dimethyl ether] results in increased expression of and affects the localization of RPS6 protein (PMID 38598786)
- [Sodium Chloride co-treated with Furaldehyde] results in decreased expression of and affects the localization of RPS6KA1 protein (PMID 38598786)
- [Sodium Chloride co-treated with pyrogallol 1,3-dimethyl ether] results in increased expression of and affects the localization of RPS6KA1 protein (PMID 38598786)
- [Sodium Chloride co-treated with pyrogallol 1,3-dimethyl ether] results in increased expression of and affects the localization of RPS7 protein (PMID 38598786)
- [Sodium Chloride co-treated with pyrogallol 1,3-dimethyl ether] results in increased expression of and affects the localization of RPS8 protein (PMID 38598786)
- [Sodium Chloride co-treated with Furaldehyde] results in decreased expression of and affects the localization of RPS9 protein (PMID 38598786)
- [Sodium Chloride co-treated with pyrogallol 1,3-dimethyl ether] results in increased expression of and affects the localization of RPS9 protein (PMID 38598786)
- [Sodium Chloride co-treated with Furaldehyde] results in decreased expression of and affects the localization of RPSA protein (PMID 38598786)
- [Sodium Chloride co-treated with Furaldehyde] results in increased expression of RPSA protein (PMID 38598786)
- [Sodium Chloride co-treated with pyrogallol 1,3-dimethyl ether] results in decreased expression of RPSA protein (PMID 38598786)
- [Sodium Chloride co-treated with pyrogallol 1,3-dimethyl ether] results in increased expression of and affects the localization of RPSA protein (PMID 38598786)
- [Sodium Chloride co-treated with Furaldehyde] results in decreased expression of and affects the localization of RRAS protein (PMID 38598786)
- [Sodium Chloride co-treated with pyrogallol 1,3-dimethyl ether] results in increased expression of and affects the localization of RRAS protein (PMID 38598786)
- [Sodium Chloride co-treated with Furaldehyde] results in increased expression of and affects the localization of RRBP1 protein (PMID 38598786)
- [Sodium Chloride co-treated with Furaldehyde] results in increased expression of RRBP1 protein (PMID 38598786)
- [Sodium Chloride co-treated with pyrogallol 1,3-dimethyl ether] results in decreased expression of RRBP1 protein (PMID 38598786)
- [Sodium Chloride co-treated with pyrogallol 1,3-dimethyl ether] results in increased expression of and affects the localization of RSL1D1 protein (PMID 38598786)
- [Sodium Chloride co-treated with Furaldehyde] results in increased expression of RSU1 protein (PMID 38598786)
- [Sodium Chloride co-treated with pyrogallol 1,3-dimethyl ether] results in decreased expression of RSU1 protein (PMID 38598786)
- [Sodium Chloride co-treated with pyrogallol 1,3-dimethyl ether] results in increased expression of and affects the localization of RSU1 protein (PMID 38598786)
- [Sodium Chloride co-treated with Furaldehyde] results in increased expression of and affects the localization of RTCB protein (PMID 38598786)
